Cesium
Mus musculus, Comparative Toxicogenomics Database, MeSH D002586

Cesium affects the activity of protein:
- Kcnma1 (PMID 16636204)

Interactions in context:
- TRPC6 protein results in increased transport of Cesium (PMID 11179201)

Effects on cell and tissue processes:
- Cesium promotes the reaction [Tetradecanoylphorbol Acetate results in increased regulation of cell morphogenesis involved in phenotypic switching], in Microglia, Cell Line, Transformed (PMID 15781058)
